Organism: Homo sapiens

Complexes listed under this subunit:
[this subunit] x3 [PDB; PDB:4m4e, PDB:5yc1, PDB:4k8u, PDB:3zjb]

Subunit: TRAF4